SIVA1: pathway-derived functional interactions
Reactome functional interaction network. Organism: Homo sapiens.

SIVA1 is acted on by [expression control] FOSL2, TP53.